Pathway figure: Opsin3—A Link to Visible Light-Induced Skin Pigmentation
Paper: Opsin3—A Link to Visible Light-Induced Skin Pigmentation. Subba Rao Gangi Setty. J Invest Dermatol. 2018 Jan;138(1):13-15. PMC6143164, F1

Caption: G protein-coupled receptor Opsin3 absorbs visible light of wavelength 415 nm (≥50 J/cm2) and increases cytosolic calcium flux followed by activation and phosphorylation of CaMKII, CREB, ERK1/2, p38, and MITF, resulting in the expression of pigment-specific genes. Note that small molecules such as BAPTA (calcium chelator) or KN93 (CaMKII inhibitor) block the visible light-dependent opsin3 signaling. In parallel, 415 nm (blue light) exposure results in the formation of multimeric tyrosinase (TYR) and tyrosinase-related protein-2/-1 (TYRP2/1) complexes. We hypothesized that activated ERK1/2 increases the activity of protein kinase C-β (PKC-β), which possibly phosphorylates the TYR and then pTYR forms the complex with TYRP1/2 on melanosomal membranes. The paracrine-based Kit/Kitl signaling pathway in melanocytes was shown separately. “?” indicates the role of these molecules or their formation/modification requires future investigation. CaMKII, calcium/calmodulin-dependent protein kinase II; CREB, CRE-binding protein; ERK, extracellular signal-regulated kinase; MITF, microphthalmia-associated transcription factor.
